Automatic matches of the figure's words to Homo sapiens gene names (unchecked): AIP, AHR, ARNT

Caption: Aryl hydrocarbon receptor (AHR)/Cytochrome P450, family 1, subfamily A, polypeptide 1 (CYP1A1) pathway diagram. Ligand (e.g. apigenin) enters the cell and binds to the receptor complex (AHR, interacting protein (AIP) and heat shock protein 60 (hsp 60). The AHR-ligand complex translocates to the nucleus upon binding to AHR response elements (AHRE). Once in the nucleus, the complex binds to the CYP1A1 promotor (CYP1A1prom) and initiates the transcription and translation of the gene of interest (GOI).
Paper: Bioengineering of Genetically Encoded Gene Promoter Repressed by the Flavonoid Apigenin for Constructing Intracellular Sensor for Molecular Events. Nicole M. Desmet, et al. Biosensors (Basel). 2021 May;11(5):137. PMC8147076, F1
Pathway figure: Bioengineering of Genetically Encoded Gene Promoter Repressed by the Flavonoid Apigenin for Constructing Intracellular Sensor for Molecular Events
